CGA1 regulon
Arabidopsis thaliana, AGRIS AtRegNet

Regulator gene: AT4G26150, cytokinin-responsive gata factor 1

Activated targets (1):
- CESA4 (AT5G44030), cellulose synthase A4: direct, Kim et al.
